UBP12 (SGD:S000003733)
Organism: Saccharomyces cerevisiae S288C
Type: Gene Ontology causal activity model

Annotated activities:
- UBP12 has cysteine-type deubiquitinase activity [PMID 29309037]
- UBP12 acts in protein deubiquitination (input POL30) [PMID 31665643]
- UBP12 acts in protein deubiquitination (input FZO1) [PMID 23317502]
- UBP12 acts in protein deubiquitination (input UBP2) [PMID 29309037]
- UBP12 acts in DNA damage response [PMID 31665643]
- UBP12 acts in negative regulation of mitochondrial fusion [PMID 23317502]
Other statements:
- UBP12 (located in cytoplasm) [PMID 14562095]
- UBP12 (located in nuclear replication fork) [PMID 31665643]
- UBP12 (located in nucleus) [PMID 14562095]